Caption: Overexpressed Rim101 restores capsule production in the ire1∆ mutant by enhancing secretion. Ire1 influences the localisation of the mating pheromone transporter (Ste6) and receptor (Ste3/Cprα) during mating. The molecular chaperone Kar2 partially affects sexual-mating efficiency as a downstream effector of Ire1. Ire1 negatively regulates the gene expression of mating pheromone (MFα1) in a Cpk1- and Ras1-dependent manner. ERCRT complex contains Vps23, Vps25, and Snf7. Rim101-T represents Rim101 transcription factor.
Paper: Unique roles of the unfolded protein response pathway in fungal development and differentiation. Kwang-Woo Jung, et al. Sci Rep. 2016;6:33413. PMC5024300, F7
Pathway figure: Unique roles of the unfolded protein response pathway in fungal development and differentiation
